A biosynthetic gene cluster
Organism: Streptomyces sp. Acta 2897 (NCBI taxon 1001349)
Biosynthetic class: NRPS, Type I (thioesterases sky31; release by macrolactonization); PKS
Locus: JF430460.1. Evidence linking the locus to the compound: Heterologous expression
Annotation: completeness complete, quality questionable.

Genes, in cluster order
sky1 (AEA30245.1; 137 aa, - strand): putative SMR-type multi-drug efflux transporter
sky2 (AEA30244.1; 106 aa, - strand): putative SMR-type multi-drug efflux transporter
AEA30246.1 (159 aa, - strand): putative cytosine/adenosine deaminase
sky4 (AEA30247.1; 372 aa, - strand): putative oxidoreductase. predicted role: biosynthetic, additional
sky5 (AEA30248.1; 218 aa, - strand): putative isomerase
sky6 (AEA30249.1; 205 aa, + strand): putative N-acetyltransferase
AEA30250.1 (135 aa, - strand): hypothetical protein
sky8 (AEA30251.1; 278 aa, + strand): putative DNA-binding protein
AEA30252.1 (78 aa, + strand): hypothetical protein
AEA30253.1 (458 aa, + strand): putative integrin-like protein
sky11 (AEA30254.1; 527 aa, - strand): putative carboxyltransferase. predicted role: biosynthetic, additional
AEA30255.1 (347 aa, - strand): putative isoprenyl diphosphate synthase. predicted role: biosynthetic, additional
sky13 (AEA30256.1; 305 aa, + strand): putative ACP-acyltransferase. predicted role: biosynthetic, additional; domain order PKS_AT
sky14 (AEA30257.1; 654 aa, + strand): putative ABC1-family protein kinase
sky15 (AEA30258.1; 73 aa, - strand): putative MbtH-like protein. predicted role: biosynthetic, additional
sky16 (AEA30259.1; 84 aa, + strand): putative acyl carrier protein. predicted role: biosynthetic, additional; domain order PP-binding
sky17 (AEA30260.1; 418 aa, + strand): putative 3-oxoacyl-ACP synthase II. predicted role: biosynthetic, additional; domain order PKS_KS(Iterative-KS)
sky18 (AEA30261.1; 377 aa, + strand): putative 3-oxoacyl-ACP synthase II. predicted role: biosynthetic; domain order PKS_KS(Iterative-KS)
sky19 (AEA30262.1; 320 aa, + strand): putative 3-oxoacyl-ACP synthase I. predicted role: biosynthetic, additional; domains ketoacyl-synt
sky20 (AEA30263.1; 272 aa, + strand): putative hydrolase. predicted role: biosynthetic, additional; domains Abhydrolase_6, PF00561
sky21 (AEA30264.1; 346 aa, + strand): putative thioesterase
sky22 (AEA30265.1; 367 aa, + strand): putative 3-oxoacyl-ACP synthase I. predicted role: biosynthetic, additional; domains t2fas, ketoacyl-synt
sky23 (AEA30266.1; 82 aa, + strand): putative acyl carrier protein. predicted role: biosynthetic, additional; domain order PP-binding
sky24 (AEA30267.1; 129 aa, + strand): putative dehydratase
sky25 (AEA30268.1; 162 aa, + strand): putative 3-hydroxyacyl-ACP dehydratase. predicted role: biosynthetic, additional
sky26 (AEA30269.1; 248 aa, + strand): putative 3-oxoacyl-ACP reductase. predicted role: biosynthetic, additional; domain order PKS_KR
sky27 (AEA30270.1; 236 aa, + strand): putative isomerase
sky28 (AEA30271.1; 555 aa, + strand): putative oxidoreductase. predicted role: biosynthetic, additional
sky29 (AEA30272.1; 4747 aa, + strand): peptide synthetase. predicted role: biosynthetic; domain order Condensation_Starter - AMP-binding - PCP - Condensation_LCL - AMP-binding - PCP - Condensation_LCL - AMP-binding - PCP - Condensation_LCL - AMP-binding - PCP - Epimerization - TIGR01720
sky30 (AEA30273.1; 4728 aa, + strand): peptide synthetase. predicted role: biosynthetic; domain order NRPS-COM_Nterm - Cglyc - AMP-binding - PCP - Condensation_LCL - AMP-binding - PCP - Condensation_LCL - AMP-binding - PCP - Condensation_LCL - AMP-binding - PCP - Epimerization - TIGR01720
sky31 (AEA30274.1; 3910 aa, + strand): peptide synthetase. predicted role: biosynthetic; domain order NRPS-COM_Nterm - Cglyc - AMP-binding - PCP - Condensation_LCL - AMP-binding - PCP - Epimerization - TIGR01720 - Cglyc - AMP-binding - PCP - Thioesterase
sky32 (AEA30275.1; 423 aa, + strand): P450 monooxygenase. predicted role: biosynthetic, additional; domains p450
sky33 (AEA30276.1; 257 aa, + strand): putative type II thioesterase. predicted role: biosynthetic, additional; domain order Thioesterase
AEA30277.1 (173 aa, - strand): hypothetical protein
sky35 (AEA30278.1; 325 aa, + strand): putative ABC transporter. predicted role: transport
sky36 (AEA30279.1; 262 aa, + strand): putative ABC transporter. predicted role: transport
sky37 (AEA30280.1; 342 aa, + strand): O-methyltransferase. predicted role: biosynthetic, additional
sky38 (AEA30281.1; 264 aa, + strand): putative ABC transporter. predicted role: transport
sky39 (AEA30282.1; 356 aa, + strand): flavin-dependent monooxygenase. predicted role: biosynthetic, additional; domain order A-OX
sky40 (AEA30283.1; 188 aa, + strand): putative flavin reductase. predicted role: biosynthetic, additional
sky41 (AEA30284.1; 438 aa, - strand): glutamate mutase subunit B
sky42 (AEA30285.1; 156 aa, - strand): glutamate mutase subunit A
sky43 (AEA30286.1; 243 aa, - strand): putative IclR-family transcriptional regulator. predicted role: regulatory
sky44 (AEA30287.1; 646 aa, - strand): putative AfsR-like transcriptional regulator. predicted role: regulatory
sky45 (AEA30288.1; 225 aa, - strand): putative IclR-family transcriptional regulator. predicted role: regulatory
sky46 (AEA30289.1; 279 aa, - strand): putative LuxR-family transcriptional regulator
sky47 (AEA30290.1; 263 aa, - strand): putative LuxR-family transcriptional regulator
sky48 (AEA30291.1; 381 aa, - strand): putative DNA-binding protein
AEA30292.1 (84 aa, + strand): putative DNA polymerase III

Assembly line
Module 1 on sky29 (NRPS type1): condensation (Starter) - adenylation selecting threonine [Structure-based inference]
Module 2 on sky29 (NRPS type1): condensation (LCL) - adenylation selecting alanine [Structure-based inference]
Module 3 on sky29 (NRPS type1): condensation (LCL) - adenylation selecting aspartic acid, 3S-methylaspartic acid [Structure-based inference]
Module 4 on sky29 (NRPS type1): condensation (LCL) - adenylation selecting glycine [Structure-based inference] - epimerase
Module 5 on sky30 (NRPS type1): condensation - adenylation selecting phenylalanine [Structure-based inference; Knock-out studies] - oxidase
Module 6 on sky30 (NRPS type1): condensation (LCL) - adenylation selecting proline [Structure-based inference]
Module 7 on sky30 (NRPS type1): condensation (LCL) - adenylation selecting O-methyltyrosine, phenylalanine [Structure-based inference; Knock-out studies] - oxidase
Module 8 on sky30 (NRPS type1): condensation (LCL) - adenylation selecting tryptophan [Structure-based inference [doi:10.1021/ja108971p]] - epimerase
Module 10 on sky31 (NRPS type1): condensation (LCL) - adenylation selecting leucine [Structure-based inference] - epimerase
Module 11 on sky31 (NRPS type1): condensation - adenylation selecting leucine [Structure-based inference] - oxidase
Module 9 on sky31 (NRPS type1): condensation - adenylation selecting glycine [Structure-based inference]
Module on sky13 (PKS modular starter): acyltransferase
Module on sky17 (PKS trans at): ketosynthase
Module on sky18 (PKS trans at): ketosynthase
Module on sky19 (PKS trans at): ketosynthase

References: PMID 21456593, PMID 11480883, doi:10.1021/ja108971p, doi:10.7164/antibiotics.54.405

This cluster makes skyllamycin A, skyllamycin B (MIBiG BGC0000429).

Compounds
skyllamycin A: C75H94N12O20, 1482.6707 Da; SMILES C[C@@H](OC([C@H]([C@H](O)C(C)C)NC([C@@H](CC(C)C)NC(C(O)NC([C@H](NC([C@@H](NC([C@@H]1CCCN1C([C@@H](NC(CNC([C@H]([C@@H](C(O)=O)C)NC([C@H](C)NC2=O)=O)=O)=O)[C@H](O)C3=CC=CC=C3)=O)=O)[C@@H](O)C4=CC=C(OC)C=C4)=O)CC5=CNC6=C5C=CC=C6)=O)=O)=O)=O)[C@@H]2NC(/C=C/C7=C(C=CC=C7)/C=C\C)=O; bioactivity: antibacterial at 105.0 micromolar, inhibitor at 11.0 micromolar
skyllamycin B: C74H92N12O20, 1468.6551 Da; SMILES C[C@@H](OC([C@H]([C@H](O)C(C)C)NC([C@@H](CC(C)C)NC(C(O)NC([C@H](NC([C@@H](NC([C@@H]1CCCN1C([C@@H](NC(CNC([C@H](C(C(O)=O)[H])NC([C@H](C)NC2=O)=O)=O)=O)[C@H](O)C3=CC=CC=C3)=O)=O)[C@@H](O)C4=CC=C(OC)C=C4)=O)CC5=CNC6=C5C=CC=C6)=O)=O)=O)=O)[C@@H]2NC(/C=C/C7=C(C=CC=C7)/C=C\C)=O